Text mining of the figure suggests these Homo sapiens genes: BDNF, GRN, TFEB, M6PR, TMEM106B

Caption: (A) Progranulin is encoded by the granulin (GRN) gene and contains 7.5 repeats of cysteine-rich granulin motifs separated by linker regions and is proteolytically cleaved into granulins A–G. The cleavage of progranulin into granulins may be mediated by several proteases, including matrix metallopeptidases (MMPs), a disintegrin and matrix metalloproteases (ADAMTs), neutrophil serine proteinase 3, and elastases released from activated microglia (B). Expression of the GRN gene increases in response to cellular stressors such a hypoxia and hypoglycemia. Once synthesized, progranulin follows the secretory pathway via dense-core vesicles where it is cotransported with brain-derived neurotrophic factor (BDNF) and prosaposin via axonal transport and then secreted by exocytosis. In the extracellular space, progranulin may either undergo cleavage to granulins or uptake into target cells via binding to sortilin-1. Sortilin-1 delivers progranulin via the endosome and multivesicular bodies (MVBs) to the lysosome, where progranulin is cleaved and degraded. Progranulin forms heterodimers with prosaposin, which promotes progranulin uptake in the lysosome via the mannose-6 phosphate receptor (M6PR). Progranulin regulates the formation and function of lysosomes, in part via the transcription factor EB (TFEB). In response to lysosomal stress, TFEB translocates to the nucleus and upregulates severe genes controlling lysosomal proteins, including progranulin. Transmembrane lysosomal protein 106B (TMEM106B) is located in the endosomes and lysosomes and opposes the effects of progranulin on lysosomal function.
Paper: Progranulin. Ryan A. Townley, et al. Neurology. 2018 Jan 16;90(3):118-125. PMC5772162, F2
Pathway figure: Progranulin
